Golgi stack
Organism: Homo sapiens
Source: UniProt location, location

Members (12):
1. ARAP1, ARSL, CLIP3, CLN3, DNMBP, NSFL1C, RASIP1, SULF1, SULF2, TOM1L1, VCPIP1, ZFYVE1